Organism: Homo sapiens

Regulation collected from pathway and interaction resources:
ADRB2 (Beta-2 adrenergic receptor) acts on [this gene product] [Cellinker, HINT; PMID 24561123, 28298427]
Signalling regulators without a cited paper, each activates [this gene product]: CTSG, F2 [KEGG]; EPO, IL6, PROC [Wang]
Signalling regulators without a cited paper, each inhibits [this gene product]: KLF2 [Wang]
Binding partners, no direction known: NFATC1 [KEGG]

Intercellular roles and location: adhesion, cell adhesion, cell surface, intracellular, plasma membrane, receptor, transmembrane

Target: SLC52A2
Identifier: Q9HAB3
Protein name: Solute carrier family 52, riboflavin transporter, member 2